Gibberellin biosynthesis in Marrubium vulgare (White horehound)

Class: Plant hormone biosynthesis

Member: ent-copalyl diphosphate synthase 2, chloroplastic, gene CPS2, UniProt A0A075F9Z3, EC 4.2.-.-
  Cofactors: Mg(2+)
  Location: Plastid, chloroplast
  Function: Involved in the biosynthesis of labdane-type diterpenoid including marrubiin and other labdane-related furanoid diterpenoids with potential applications as anti-diabetics, analgesics or vasorelaxants (Probable). May be involved in the conversion of geranylgeranyl diphosphate (GGPP) to ent-copalyl diphosphate (ent-CPP) and 8-hydroxycopalyl diphosphate (LPP, labda-13-en-8-ol diphosphate) (Probable).
  Evidence for the pathway: curator inference (PMID:24990389)
Member: Ent-kaurene synthase, chloroplastic, gene EKS, UniProt A0A075FBT3, EC 4.2.3.19
  ent-copalyl diphosphate => ent-kaur-16-ene + diphosphate [RHEA:22220] PMID:24990389
  Cofactors: Mg(2+)
  Location: Plastid, chloroplast membrane; Single-pass membrane protein
  Function: Involved in the biosynthesis of labdane-type diterpenoid including marrubiin and other labdane-related furanoid diterpenoids with potential applications as anti-diabetics, analgesics or vasorelaxants (Probable). Terpene synthase that produces ent-kaurene from ent-copalyl diphosphate (ent-CPP) (PubMed:24990389).
  Evidence for the pathway: curator inference (PMID:24990389)
